Phytoene biosynthesis in Cereibacter sphaeroides (strain ATCC 17023 / DSM 158 / JCM 6121 / CCUG 31486 / LMG 2827 / NBRC 12203 / NCIMB 8253 / ATH 2.4.1.) (Rhodobacter sphaeroides)

Class: Carotenoid biosynthesis

Member: Phytoene synthase, gene crtB (RHOS4_18750), UniProt P54905, EC 2.5.1.-
  Cofactors: ATP, Mn(2+), Mg(2+)
  Function: Involved in the biosynthesis of carotenoids. Catalyzes the condensation of two molecules of geranylgeranyl diphosphate (GGPP) to give prephytoene diphosphate (PPPP) and the subsequent rearrangement of the cyclopropylcarbinyl intermediate to yield phytoene (By similarity).
